Organism: Homo sapiens
Source: Surfaceome, functional category of intercellular communication
Parent category: transporter

Members (5):
- SLC9A1, SLC9A2, SLC9A3, SLC9A6, SLC9A7

Category: slc9